RPL17 (ribosomal protein L17)
Signalling relations curated in SPIKE. Organism: Homo sapiens.

Member of: Ribosomal proteins (family); 60S ribosomal complex (complex)
Interacts with: SNUPN (Y2H) [PMID 17145710]